cis-2,3-Dihydro-2,3-dihydroxy-4'-chlorobiphenyl (cpd03991) in ModelSEED biochemistry

formula C12H11ClO2, charge 0, mass 222.0; SMILES O[C@@H]1C(c2ccc(Cl)cc2)=CC=C[C@@H]1O; InChIKey AUTJOUWLKSMLFP-NWDGAFQWSA-N

KEGG C06585

Formed in:
- NADH + O2 + H+ + 4-Chlorobiphenyl => NAD + cis-2,3-Dihydro-2,3-dihydroxy-4'-chlorobiphenyl (rxn03573, EC 1.14.12.18)
- NADPH + O2 + H+ + 4-Chlorobiphenyl => NADP + cis-2,3-Dihydro-2,3-dihydroxy-4'-chlorobiphenyl (rxn03574, EC 1.14.12.18)
Consumed in:
- NAD + cis-2,3-Dihydro-2,3-dihydroxy-4'-chlorobiphenyl => NADH + H+ + 2,3-Dihydroxy-4'-chlorobiphenyl (rxn03556, EC 1.3.1.56)